Reaction: tRNA-Holder + nucleoside 5'-phosphate = tRNA-precursors
Not balanced or not checked.

The same reaction in each source database:
- ModelSEED: tRNA-precursors = Nucleoside-Monophosphates + tRNA-Holder

Names: ribonuclease D; 3.1.13.5-RXN.c; RNase D
EC numbers: 3.1.13.5 (ribonuclease D)
Source identifiers: ModelSEED rxn17799
MetaNetX MNXR174246
